Curated chemical-gene interactions, Comparative Toxicogenomics Database
Organism: Rattus norvegicus

Interactions in context:
- the compound inhibits the reaction [Ethanol results in increased expression of HMGB1 protein] (PMID 29339456)
- bafilomycin A1 inhibits the reaction [the compound inhibits the reaction [Hydrogen Peroxide results in increased lipidation of MAP1LC3B protein]] (PMID 36639873)
- the compound inhibits the reaction [Hydrogen Peroxide results in increased lipidation of MAP1LC3B protein] (PMID 36639873)
- the compound inhibits the reaction [Ethanol results in increased expression of PLA2G2A protein] (PMID 29339456)
- the compound inhibits the reaction [Ethanol results in increased expression of PLA2G4A protein] (PMID 29339456)
- the compound inhibits the reaction [Hydrogen Peroxide results in decreased expression of SQSTM1 protein] (PMID 36639873)

Effects on cell and tissue processes:
- the compound affects the reaction [[Hydrogen Peroxide affects ATP metabolic process] which results in decreased abundance of Adenosine Triphosphate], in Retina, Cell Line, Transformed, Intracellular Space (PMID 36639873)
- the compound inhibits the reaction [Hydrogen Peroxide results in decreased cellular metabolic process], in Retina, Cell Line, Transformed (PMID 36639873)
- the compound inhibits the reaction [[Hydrogen Peroxide results in increased mitochondria-associated endoplasmic reticulum membrane] which results in increased ERMES complex], in Retina, Cell Line, Transformed, Mitochondria (PMID 36639873)
- the compound inhibits the reaction [[[Hydrogen Peroxide results in increased mitochondria-associated endoplasmic reticulum membrane] which results in increased ERMES complex] promotes the reaction [VDAC1 protein binds to ITPR3 protein]], in Retina, Cell Line, Transformed, Mitochondria (PMID 36639873)
- the compound inhibits the reaction [Hydrogen Peroxide results in increased membrane depolarization], in Retina, Cell Line, Transformed, Mitochondria (PMID 36639873)
- the compound results in increased membrane depolarization, in Retina, Cell Line, Transformed, Mitochondria (PMID 36639873)
- the compound inhibits the reaction [Hydrogen Peroxide results in increased mitochondria-associated endoplasmic reticulum membrane], in Retina, Cell Line, Transformed, Mitochondria (PMID 36639873)
- the compound affects regulation of mitochondrial membrane potential, in Retina, Cell Line, Transformed, Mitochondria (PMID 36639873)

Compound: olaparib (MeSH C531550)
